phthalic anhydride
Mus musculus, Comparative Toxicogenomics Database, MeSH C043103

Phthalic anhydride results in increased expression of protein:
- Ccl11, Ccl2, Ccl4, Ifng, Il13, Il5, Il6, Tnf (PMID 20219652)
- Il10, Il4 (PMID 19422874)
- Il2, Il4ra (PMID 22381623)

Phthalic anhydride results in increased expression of mRNA:
- Ifng, Il4 (PMID 10637130)
- Il10, Il13 (PMID 14599759)
- Ccr3 (PMID 20219652)

Phthalic anhydride results in increased activity of protein:
- Il18, Il1a (PMID 15840424)
